Reaction: UMP (MNXM1104823) + alpha-D-glucosyl di-trans,octa-cis-undecaprenyl diphosphate (MNXM1370282) = UDP-alpha-D-glucose (MNXM1364019) + di-trans,octa-cis-undecaprenyl phosphate (MNXM1372532)
Mass and charge balanced.
Compounds:
- UMP (MNXM1104823; chebi:57865), C9H11N2O9P, charge -2, SMILES O=C1C=CN([C@@H]2O[C@H](COP(=O)([O-])[O-])[C@@H](O)[C@H]2O)C(=O)N1
- alpha-D-glucosyl di-trans,octa-cis-undecaprenyl diphosphate (MNXM1370282; chebi:61254), C61H100O12P2, charge -2, SMILES CC(C)=CCC/C(C)=C/CC/C(C)=C/CC/C(C)=C\CC/C(C)=C\CC/C(C)=C\CC/C(C)=C\CC/C(C)=C\CC/C(C)=C\CC/C(C)=C\CC/C(C)=C\COP(=O)([O-])OP(=O)([O-])O[C@H]1O[C@H](CO)[C@@H](O)[C@H](O)[C@H]1O
- UDP-alpha-D-glucose (MNXM1364019; chebi:58885), C15H22N2O17P2, charge -2, SMILES O=C1C=CN([C@@H]2O[C@H](COP(=O)([O-])OP(=O)([O-])O[C@H]3O[C@H](CO)[C@@H](O)[C@H](O)[C@H]3O)[C@@H](O)[C@H]2O)C(=O)N1
- di-trans,octa-cis-undecaprenyl phosphate (MNXM1372532; chebi:60392), C55H89O4P, charge -2, SMILES CC(C)=CCC/C(C)=C/CC/C(C)=C/CC/C(C)=C\CC/C(C)=C\CC/C(C)=C\CC/C(C)=C\CC/C(C)=C\CC/C(C)=C\CC/C(C)=C\CC/C(C)=C\COP(=O)([O-])[O-]

The same reaction in each source database:
- Rhea: di-trans,octa-cis-undecaprenyl phosphate + UDP-alpha-D-glucose = alpha-D-glucosyl di-trans,octa-cis-undecaprenyl diphosphate + UMP
- ModelSEED: UDP-glucose + di-trans,poly-cis-Undecaprenyl phosphate = UMP + alpha-D-Glucopyranosyl-diphospho-ditrans,octacis-undecaprenol

Names: UDP-glucose:ditrans,octacis-undecaprenyl-phosphate glucose phosphotransferase; R09641; undecaprenyl-phosphate glucose phosphotransferase
EC numbers: 2.7.8.31 (undecaprenyl-phosphate glucose phosphotransferase)
Source identifiers: Rhea 28126, ModelSEED rxn16485
MetaNetX MNXR197584
